Target: hsa-miR-1-3p
Organism: Homo sapiens
Identifier: MIMAT0000416

Regulation collected from pathway and interaction resources:
MYOD1 (Myoblast determination protein 1) induces transcription of hsa-miR-1-3p [TransmiR; PMID 15951802, 20956382]
AR (Androgen receptor) induces transcription of hsa-miR-1-3p [TransmiR; PMID 25802280]
EGFR (Epidermal growth factor receptor) represses transcription of hsa-miR-1-3p [TransmiR; PMID 26071255]
KLF4 (Krueppel-like factor 4) induces transcription of hsa-miR-1-3p [TransmiR; PMID 27991915]
MECOM (Histone-lysine N-methyltransferase MECOM) regulates transcription of hsa-miR-1-3p [TransmiR; PMID 20842122]
MEF2A (Myocyte-specific enhancer factor 2A) induces transcription of hsa-miR-1-3p [TransmiR; PMID 15951802]
MYOCD (Myocardin) induces transcription of hsa-miR-1-3p [TransmiR; PMID 15951802]
SRF (Serum response factor) induces transcription of hsa-miR-1-3p [TransmiR; PMID 15951802]
TNFSF12 (Tumor necrosis factor ligand superfamily member 12) represses transcription of hsa-miR-1-3p [TransmiR; PMID 20098732]